TAB1 (Homo sapiens): relations recorded in Comparative Toxicogenomics Database
Gene-to-gene relations here were derived automatically, often by joining two papers through a shared chemical. They need not mean that one gene acts on the other.

TAB1 has its state changed by F2 [PMID 2125206, 16879102]; IL6 [PMID 16879102, 24576911]; LEP [PMID 10965932, 16879102]; SLC11A2 [PMID 16879102, 23764342]; SLC30A10 [PMID 16879102, 22926781, 24576911, 26628504, 28860195]; SLC39A14 [PMID 16879102, 24576911, 28860195]; SLC40A1 [PMID 16879102, 22178646]; TF [PMID 8782865, 16879102]; TRPV6 [PMID 16879102, 21146870].
TAB1 is affected by 2-palmitoylglycerol [PMID 37199045]; CGP 52608 [PMID 28238834]; Copper [PMID 30911355]; Manganese; aripiprazole [PMID 31476115]; benzo[a]pyrene [PMID 27901495, 30157460]; caffeine [PMID 35688186]; chelator [PMID 30911355]; cylindrospermopsin [PMID 24921660]; diazinon [PMID 22964155]; doxorubicin [PMID 29803840]; ivermectin [PMID 32959892]; o-anisidine [PMID 28089782]; obeticholic acid [PMID 27939613]; ozone [PMID 31476115]; simvastatin [PMID 17277159]; urethane [PMID 28818685].
TAB1 is in a complex with RORA.